Therapeutic strategies targeting key pathways in pediatric diffuse midline glioma (created with BioRender)
A new hope: Clinical advances in targeted therapies for pediatric diffuse midline glioma. Joshua Zhu, et al. Neurooncol Adv. 2026 May;8(Suppl 2). PMC13123679, F1

Therapeutic strategies targeting key pathways in pediatric diffuse midline glioma (created with BioRender). Pediatric diffuse midline gliomas (DMGs) harbor alterations to cell cycle signaling, which can be targeted with inhibitors to wee1-like protein kinase (WEE1) to promote premature G2-M progression or cell cycle inhibitors to prevent mitosis. Several receptor tyrosine kinases (RTKs), including platelet-derived growth factor receptor A (PDGFRA), are dysregulated in DMGs. This activates the phosphoinositide 3-kinase/Ak strain transforming/mammalian target of rapamycin (PI3K/AKT/mTOR) pathway, leading to gene transcription, cell survival, and proliferation. Several trials have explored single and combination therapies targeting different points in this pathway. Histone deacetylases (HDACs) are histone “writers” that deposit acetylation marks on histones, a marker of active transcription. DMGs overexpress H3K27 acetylation (H3K27Ac) and paradoxically, increasing H3K27Ac with HDAC inhibitors is a potential therapeutic strategy by detoxifying oncohistones. Trapping the facilitating chromatin transcription complex (FACT) to DNA using the novel agent CBL0137 can disrupt cancer cell stemness and proliferation. BMI-1 is a subunit of the polycomb repressive complex 1 (PRC), a reader complex that interprets the H3K27 trimethylation (H3K27Me3) mark, driving cancer initiation and maintaining stem-like properties in cells. It is overexpressed in DMGs and the inhibition of BMI-1 has promoted cell senescence in preclinical study. DMGs rely on polyamines for proliferation, and the emerging strategy of targeting polyamine uptake and synthesis through solute carrier family 3 member 2 (SLC3A2) and ornithine decarboxylase (ODC1) inhibitors is under clinical investigation. Novel imipridones have multiple mechanisms of action, including inhibiting dopamine receptor D2 as well as activating ATP-dependent Clp protease proteolytic subunit (ClpP). Blunt arrows from compounds indicate negative regulation; pointed arrows from compounds indicate positive regulation. Akt, Ak strain transforming; BMI-1, B lymphoma Mo-MLV insertion region 1 homolog; ClpP, ATP-dependent Clp protease proteolytic subunit; HDAC, histone deacetylase; mTOR, mammalian target of rapamycin; ODC1, ornithine decarboxylase; PI3K, phosphoinositide 3-kinase; PRC1, polycomb repressive complex 1; RTK, receptor tyrosine kinase; SLC3A2, solute carrier family 3 member 2; WEE1, wee1-like protein kinase

Possible Homo sapiens genes, matched automatically to the figure's text: PDGFRA, EGFR, WEE1, SLC3A2, ODC1, MTOR, PRC1, DDR2, CLPP
